Reaction: a carotenoid beta-end group + 2 Acceptor = a carotenoid chi-end group + 2 a reduced two electron carrier
Not balanced or not checked.

The same reaction in each source database:
- MetaCyc: a carotenoid beta-end group + 2 an oxidized electron carrier => a carotenoid chi-end group + 2 a reduced two electron carrier

Names: carotenoid chi-ring synthase
EC numbers: 1.3.99.40 (carotenoid chi-ring synthase)
Source identifiers: MetaCyc RXN-19144
MetaNetX MNXR164218
